D-xylose degradation I

Source: MetaCyc pathway diagram

Identifier: XYLCAT-PWY

Processes:
1. D-xylopyranose <=> D-xylulose
   catalysed by: XylA; D-xylose isomerase (needs or is activated by Mg2+, Mn2+, Co2+)
2. D-xylulose + ATP => H+ + ADP + D-xylulose 5-phosphate
   catalysed by: XkiA (inhibited by AMP, ADP); MtlY; AtlB; DalK; D-xylulokinase (inhibited by AMP, cyclic-AMP, ADP); D-xyulokinase; XylB (needs or is activated by Mg2+) (inhibited by adenylyl-imidodiphosphate, 5-fluoro-xylulose); D-xylulokinase
